apobec2a (ZFIN:ZDB-GENE-050306-15)
GO-CAM causal activity model. Organism: Danio rerio.

Annotated activities:
- apobec2a acts causally upstream of or within, positive effect (+) sequence-specific DNA binding [PMID 25190811]
- apobec2a acts causally upstream of or within cell dedifferentiation [PMID 22262907]
- apobec2a acts causally upstream of or within regeneration [PMID 25190811]
- apobec2a acts causally upstream of or within skeletal muscle organ development [PMID 20440001]
- apobec2a acts causally upstream of or within sensory epithelium regeneration [PMID 22262907]
- apobec2a acts causally upstream of or within heart looping [PMID 20880495]
- apobec2a has protein binding; input pou6f2 [PMID 25190811]
- apobec2a has protein binding; input ube2ib [PMID 25190811]
- apobec2a has protein binding; input toporsb [PMID 25190811]